Organisms with evidence: Synechococcus elongatus PCC 7942 = FACHB-805, Arabidopsis thaliana, Saccharomyces cerevisiae, Escherichia coli str. K-12 substr. MG1655, Homo sapiens, Nitrosomonas europaea, Bacillus subtilis subsp. subtilis str. 168, Rhodobacter capsulatus SB 1003, Saccharomyces cerevisiae S288C, Thermus thermophilus HB8
Source: MetaCyc

Reactions in order:
1. a ubiquinone [out] + NADH + H+ => an ubiquinol [out] + NAD+ (EC 1.6.5.9)
   enzyme: NADH dehydrogenase [Synechococcus elongatus], encoded by ndhA (Synpcc7942_1343) + ndhB (Synpcc7942_1415) + ndhC (Synpcc7942_1180) + ndhE (Q31NJ3) + ndhG (Q31NJ4) + ndhL (Synpcc7942_0413) + ndhN (Synpcc7942_2234) + ndhM (Synpcc7942_1982) + ndhK (Synpcc7942_1181) + ndhJ (Synpcc7942_1182) + ndhI (Synpcc7942_1344) + ndhH (Synpcc7942_1743)
   enzyme: NADH-ubiquinone oxidoreductase [Arabidopsis thaliana], encoded by at5g37510 (At5g37510) + at5g08530 (At5g08530) + at2g20360 (At2g20360) + at4g02580 (At4g02580) + TYKY (At1g79010) + at5g11770 (At5g11770) + at5g67590 (At5g67590) + at2g33220 (At2g33220) + at3g03100 (At3g03100) + at2g02050 (At2g02050) + at4g16450 (O23489) + at2g47690 (At2g47690) + at3g08610 (At3g08610) + at5g52840 (At5g52840) + NAD9 (AtMg00070) + at1g49140 (At1g49140) + NAD7 (AtMg00510) + NAD5c (AtMg00060/AtMg00513/AtMg00665) + NAD1a (AtMg00516/AtMg01120/AtMg01275) + at3g47930 (At3g47930) + at5g66510 (At5g66510) + at1g47260 (At1g47260) + at3g48680 (At3g48680) + at5g63510 (At5g63510) + at3g57785 (Q8L3S7) + at2g42310 (Q9SLC8) + at2g27730 (At2g27730) + at2g31490 (Q9SIQ8) + at4g20150 (Q94AL6); activated by amobarbital (allosteric), rotenone (allosteric); located in mitochondrion
   enzyme: NADH:ubiquinone oxidoreductase (internal) [Saccharomyces cerevisiae], encoded by NDI1 (YML120C); inhibited by flavone (uncompetitive), AMP (competitive)
   enzyme: NADH:ubiquinone oxidoreductase 2 (external) [Saccharomyces cerevisiae], encoded by NDE2 (YDL085W); located in mitochondrial inner membrane
   enzyme: NADH:ubiquinone oxidoreductase [Escherichia coli], encoded by ndh (b1109); cofactors: FAD, Cu+, Mg2+; located in inner membrane (sensu Gram-negative Bacteria)
   enzyme: proton-translocating NADH-quinone oxidoreductase [Synechococcus elongatus], encoded by ndhF1 (Q31LR2) + ndhD1 (Synpcc7942_1976) + ndhA (Synpcc7942_1343) + ndhB (Synpcc7942_1415) + ndhC (Synpcc7942_1180) + ndhE (Q31NJ3) + ndhG (Q31NJ4) + ndhL (Synpcc7942_0413) + ndhN (Synpcc7942_2234) + ndhM (Synpcc7942_1982) + ndhK (Synpcc7942_1181) + ndhJ (Synpcc7942_1182) + ndhI (Synpcc7942_1344) + ndhH (Synpcc7942_1743)
   enzyme: NADH:ubiquinone oxidoreductase 1 (external) [Saccharomyces cerevisiae], encoded by NDE1 (YMR145C); located in mitochondrial inner membrane
   enzyme: NADH:ubiquinone oxidoreductase (H+-transporting) [Escherichia coli], encoded by nuoA (b2288) + nuoH (b2282) + nuoJ (b2280) + nuoK (b2279) + nuoL (b2278) + nuoM (b2277) + nuoN (b2276) + nuoI (b2281) + nuoG (b2283) + nuoF (b2284) + nuoE (b2285) + nuoC (b2286) + nuoB (b2287); cofactors: Mg2+, a [2Fe-2S] iron-sulfur cluster, a [4Fe-4S] iron-sulfur cluster, Ca2+; activated by K+; inhibited by myxothiazol, piericidin A, o-phenanthroline, capsaicin, 3-undecyl-2-hydroxyl-1,4-naphthoquinone, Zn2+ (mixed), NAD+ (competitive), La3+; located in inner membrane (sensu Gram-negative Bacteria)
   enzyme: quinone reductase [Arabidopsis thaliana], encoded by at3g12260
   enzyme: quinone reductase [Homo sapiens], encoded by NDUFC2 (HLC1); located in mitochondrial inner membrane, mitochondrion, cytoplasm
   enzyme: quinone reductase [Homo sapiens], encoded by NDUFC1 (O43677), NDUFB2 (O95178), NDUFB3 (O43676), NDUFB9 (Q9Y6M9), NDUFB10 (O96000), NDUFB11 (UNQ111/PRO1064), NDUFA2 (O43678), NDUFA3 (O95167), NDUFA5 (Q16718), NDUFA6 (P56556), NDUFA7 (O95182), NDUFA11 (Q86Y39), NDUFS4 (O43181), NDUFS6 (O75380), NDUFV2 (P19404); located in mitochondrial inner membrane, mitochondrion
   enzyme: quinone reductase [Homo sapiens], encoded by NDUFB1 (O75438), NDUFS3 (O75489); located in nuclear lumen, mitochondrial inner membrane, mitochondrion
   enzyme: quinone reductase [Homo sapiens], encoded by NDUFB4 (O95168); located in nuclear membrane, mitochondrial inner membrane, mitochondrion
   enzyme: quinone reductase [Homo sapiens], encoded by NDUFB5 (O43674), NDUFB6 (O95139), NDUFS2 (O75306), NDUFV3 (P56181); located in mitochondrial inner membrane, mitochondrion, nuclear lumen
   enzyme: quinone reductase [Homo sapiens], encoded by NDUFB7 (P17568), NDUFA8 (P51970), NDUFS5 (O43920); located in mitochondrial intermembrane space, mitochondrial inner membrane, mitochondrion
   enzyme: quinone reductase [Homo sapiens], encoded by NDUFB8 (O95169); located in endoplasmic reticulum, mitochondrial inner membrane, mitochondrion
   enzyme: quinone reductase [Homo sapiens], encoded by NDUFA1 (O15239), NDUFA12 (Q9UI09), NDUFV1 (P49821); located in cytosol, mitochondrial inner membrane, mitochondrion
   enzyme: quinone reductase [Homo sapiens], encoded by NDUFA4L2 (Q9NRX3), MT-ND2 (P03891), MT-ND3 (P03897), MT-ND4 (P03905), MT-ND4L (P03901), MT-ND6 (P03923); located in mitochondrion, mitochondrial inner membrane
   enzyme: quinone reductase [Homo sapiens], encoded by NDUFA9 (Q16795); located in mitochondrial membrane, mitochondrial lumen, mitochondrion, nuclear lumen
   enzyme: quinone reductase [Homo sapiens], encoded by NDUFA10 (O95299); located in cytoplasm, membrane, mitochondrial lumen, mitochondrion
   enzyme: quinone reductase [Homo sapiens], encoded by NDUFA13 (CDA016); located in mitochondrial inner membrane, mitochondrion, cytoplasm, nuclear lumen, nucleus
   enzyme: quinone reductase [Homo sapiens], encoded by NDUFAB1 (O14561); located in mitochondrial membrane, cytosol, mitochondrial lumen, mitochondrion, nuclear lumen
   enzyme: quinone reductase [Homo sapiens], encoded by MT-ND1 (P03886), MT-ND5 (P03915); located in flagellum, mitochondrial inner membrane, mitochondrion
   enzyme: quinone reductase [Homo sapiens], encoded by NDUFS1 (P28331); located in plasma membrane (sensu Animalia), mitochondrial intermembrane space, mitochondrial inner membrane, mitochondrion
   enzyme: quinone reductase [Homo sapiens], encoded by NDUFS7 (O75251); located in plasma membrane (sensu Animalia), flagellum, mitochondrial inner membrane, mitochondrion
   enzyme: quinone reductase [Homo sapiens], encoded by NDUFS8 (O00217); located in membrane, mitochondrion
   enzyme: quinone reductase [Synechococcus elongatus], encoded by cupS (Q8VPV6), cupA (Q8VPV7), ndhF3 (Q8VPV9), ndhD3 (Q31LE7)
2. an ubiquinol + 2 oxidized c-type cytochrome [out] => 2 H+ [out] + a ubiquinone + 2 reduced c-type cytochrome [out] (EC 7.1.1.8)
   enzyme: ubiquinol-cytochrome C oxidoreductase [Saccharomyces cerevisiae], encoded by QCR10 (YHR001W-A)
   enzyme: cytochrome bc1 complex [Homo sapiens], encoded by UQCR11 (O14957) + UQCR10 (HSPC119) + UQCRQ (O14949) + UQCRB (P14927) + UQCRH (P07919) + UQCRC2 (P22695) + UQCRC1 (P31930) + UQCRFS1 (P47985) + CYC1 (P08574) + MT-CYB (P00156); located in mitochondrial inner membrane, mitochondrion
   enzyme: ubiquinol—cytochrome-c reductase [Nitrosomonas europaea], encoded by cycB (NE2336); located in membrane
   enzyme: cytochrome c reductase [Arabidopsis thaliana], encoded by MT-CYB (AtMg00220) + CYC11 (At3g27240) + UCR1-1 (At5g13430) + MPPA1 (At1g51980) + MPPB (At3g02090) + QCR7-1 (At4g32470) + UCRQ (At3g10860) + QCR9 (At3g52730) + UCRY (At2g40765)
3. 8 H+ + oxygen + 4 reduced c-type cytochrome [out] => 4 H+ [out] + 2 H2O + 4 oxidized c-type cytochrome [out] (EC 7.1.1.9)
   enzyme: cytochrome c oxidase, gene not recorded (protein aa3-type cytochrome oxidase γ subunit + aa3-type cytochrome oxidase β subunit + aa3-type cytochrome oxidase α subunit)
   enzyme: cytochrome oxidase [Bacillus subtilis], encoded by ctaC (BSU14890) + ctaD (BSU14900) + ctaE (BSU14910) + ctaF (BSU14920)
   enzyme: cytochrome c oxidase [Rhodobacter capsulatus], encoded by ccoP (RCAP_rcc01160)
   enzyme: cytochrome c oxidase [Saccharomyces cerevisiae], encoded by COX13 (YGL191W) + COX12 (YLR038C) + COX9 (YDL067C) + COX8 (YLR395C) + COX7 (YMR256C) + COX6 (YHR051W) + COX5A (YNL052W) + COX4 (YGL187C) + COX3 (Q0275) + COX2 (Q0250) + COX1 (Q0045)
   enzyme: cytochrome c oxidase [Homo sapiens], encoded by COXFA4 (O00483) + COX8A (P10176) + COX7C (P15954) + COX7B (P24311) + COX7A2 (P14406) + COX6C (P09669) + COX6B1 (P14854) + COX6A1 (P12074) + COX5B (P10606) + COX5A (P20674) + COX4I1 (P13073) + MT-CO3 (P00414) + MT-CO2 (P00403) + MT-CO1 (P00395)
   enzyme: cytochrome c oxidase [Arabidopsis thaliana], encoded by COX1 (AtMg01360) + COX2 (AtMg00160) + COX3 (AtMg00730) + COX5B-2 (At1g80230) + O22912 (At2g47380) + ELI1 (At4g37380)
   enzyme: cytochrome c oxidase [Thermus thermophilus], encoded by cbaB (TTHA1134) + cbaA (TTHA1135)
4. a ubiquinone [out] + succinate => an ubiquinol [out] + fumarate (EC 1.3.5.1)
   enzyme: succinate dehydrogenase [Arabidopsis thaliana], encoded by SDH1 (At5g66760) + SDH2 (At5g40650) + SDH3-1 (At5g09600) + SDH4 (At2g46505) + SDH5 (At1g47420) + SDH6 (At1g08480) + SDH7-2 (At3g47833) + SDH8 (At2g46390); activated by an ubiquinol, ATP; inhibited by thenoyl trifluoro acetone, oxaloacetate
   enzyme: succinate:quinone oxidoreductase [Escherichia coli], encoded by sdhD (b0722) + sdhC (b0721) + sdhB (b0724) + sdhA (b0723); cofactors: a [2Fe-2S] iron-sulfur cluster, a [3Fe-4S] iron-sulfur cluster, a [4Fe-4S] iron-sulfur cluster, protoheme; inhibited by malonate (competitive), carboxin, a 2-alkyl-dinitrophenol derivative (competitive), menaquinone-1 (competitive), pentachlorophenol (competitive); located in inner membrane (sensu Gram-negative Bacteria)
   enzyme: succinate dehydrogenase (ubiquinone) [Saccharomyces cerevisiae], encoded by SDH4 (YDR178W) + SDH3 (YKL141W) + SDH1 (YKL148C) + SDH2 (YLL041C)
   enzyme: succinate dehydrogenase, gene not recorded (protein succinate dehydrogenase subunit); inhibited by oxaloacetate (competitive), methylsuccinate (competitive), malonate (competitive), hydrogencarbonate (competitive), chlorosuccinate (competitive), glycolate (competitive), maleate (competitive), formate (competitive), acetoacetate (competitive), glyoxylate (competitive)
   enzyme: succinate-ubiquinone reductase [Homo sapiens], encoded by SDHB (P21912) + SDHA (P31040) + SDHD (O14521) + SDHC (Q99643)

Genes (181): ndhA, ndhB, ndhC, ndhE, ndhG, ndhL, ndhN, ndhM, ndhK, ndhJ, ndhI, ndhH, at5g37510, at5g08530, at2g20360, at4g02580, TYKY, at5g11770, at5g67590, at2g33220, at3g03100, at2g02050, at4g16450, at2g47690, at3g08610, at5g52840, NAD9, at1g49140, NAD7, NAD5c, NAD1a, at3g47930, at5g66510, at1g47260, at3g48680, at5g63510, at3g57785, at2g42310, at2g27730, at2g31490, at4g20150, NDI1, NDE2, ndh, ndhF1, ndhD1, NDE1, nuoA, nuoH, nuoJ, nuoK, nuoL, nuoM, nuoN, nuoI, nuoG, nuoF, nuoE, nuoC, nuoB, at3g12260, NDUFC2, NDUFC1, NDUFB1, NDUFB2, NDUFB3, NDUFB4, NDUFB5, NDUFB6, NDUFB7, NDUFB8, NDUFB9, NDUFB10, NDUFB11, NDUFA1, NDUFA2, NDUFA3, NDUFA4L2, NDUFA5, NDUFA6, NDUFA7, NDUFA8, NDUFA9, NDUFA10, NDUFA11, NDUFA12, NDUFA13, NDUFAB1, MT-ND1, MT-ND2, MT-ND3, MT-ND4, MT-ND4L, MT-ND5, MT-ND6, NDUFS1, NDUFS2, NDUFS3, NDUFS4, NDUFS5, NDUFS6, NDUFS7, NDUFS8, NDUFV1, NDUFV2, NDUFV3, cupS, cupA, ndhF3, ndhD3, QCR10, UQCR11, UQCR10, UQCRQ, UQCRB, UQCRH, UQCRC2, UQCRC1, UQCRFS1, CYC1, MT-CYB, cycB, CYC11, UCR1-1, MPPA1, MPPB, QCR7-1, UCRQ, QCR9, UCRY, ctaC, ctaD, ctaE, ctaF, ccoP, COX13, COX12, COX9, COX8, COX7, COX6, COX5A, COX4, COX3, COX2, COX1, COXFA4, COX8A, COX7C, COX7B, COX7A2, COX6C, COX6B1, COX6A1, COX5B, COX4I1, MT-CO3, MT-CO2, MT-CO1, COX5B-2, O22912, ELI1, cbaB, cbaA, SDH1, SDH2, SDH3-1, SDH4, SDH5, SDH6, SDH7-2, SDH8, sdhD, sdhC, sdhB, sdhA, SDH3, SDHB, SDHA, SDHD, SDHC

The pathway described above is: aerobic respiration II (cytochrome c) (yeast)

Identifier: PWY-7279
Pathway class: Aerobic Respiration; Electron Transfer Chains
Expected taxonomic range: Fungi
